CABCOCO1 (Homo sapiens): relations recorded in Comparative Toxicogenomics Database

CABCOCO1 is affected by benzo[a]pyrene [PMID 27901495]; bisphenol A [PMID 25181051, 29275510, 31601247, 32156529]; cisplatin [PMID 22023808, 27392435]; crocidolite asbestos [PMID 29523930]; silicon dioxide [PMID 25895662].